Text mining of the figure suggests these Homo sapiens genes: INS, LPA, F2, CXCR4, F2R, RHO, PXN, VCL, CDC42, APC
Text mining of the figure suggests these Mus musculus genes: F2, Cxcr4, F2r, ras, Tim, Ve, Rho, Pxn, Vcl, Cdc42, Apc

Caption: Role of CLIC1 in the regulation of actin cytoskeletal pathways. The red asterisks (*) mark specific components that show a significant correlation with CLIC1 expression, emphasizing its potential role in modulating these pathways. CLIC, chloride intracellular channel
Paper: Implication of intracellular chloride channel in extracellular matrix remodeling in pressure‐overloaded mice and patients with dilated cardiomyopathy. Gaku Oguri, et al. Physiol Rep. 2026 Jan;14(1). PMC12791033, F7
Pathway figure: CLIC1 in the regulation of actin cytoskeletal pathways
